Reaction: L-Glutamine <-> L-Glutamine (SABIO-RK)

Homo sapiens: enzyme, SLC3A2 (P08195), asur4 (O13020). Source: Amino-acid transport by heterodimers of 4F2hc/CD98 and members of a permease family (PMID 9751058).
  L-Glutamine => L-Glutamine; recombinant; pH 7.4, 22 °C; Km(L-Glutamine) 0.0022 M, concentration(L-Glutamine) 0.0001 M
Homo sapiens: enzyme, SLC7A5 (Q01650), SLC3A2 (P08195). Source: Human L-type amino acid transporter 1 (LAT1): characterization of function and expression in tumor cell lines (PMID 11557028).
  L-Glutamine => L-Glutamine; tissue teratocarcinoma cell; rate law Michaelis-Menten; recombinant; pH 7.4; Km(L-Glutamine) 0.00164 M, concentration(L-Glutamine) 3e-05 to 0.01 M
Homo sapiens: enzyme, Slc3a2 (Q794F9), SLC7A6 (Q92536). Source: The heterodimeric amino acid transporter 4F2hc/y+LAT2 mediates arginine efflux in exchange with glutamine (PMID 10903140).
  L-Glutamine => L-Glutamine; cofactor Na+; recombinant; pH 7.4; concentration(Na+) 0.096 M, Vmax 3.333e-13 ± 1.833e-14 mol/s, Km(L-Glutamine) 0.000295 ± 4.2e-05 M
Mus musculus: enzyme, Slc7a8 (Q9QXW9). Source: LAT2, a new basolateral 4F2hc/CD98-associated amino acid transporter of kidney and intestine (PMID 10574970).
  L-Glutamine => L-Glutamine; rate law Michaelis-Menten; recombinant; pH 7.5, 22 °C; Km(L-Glutamine) 0.000275 M, concentration(L-Glutamine) 0 to 0.0001 M
Rattus norvegicus:
  L-Glutamine => L-Glutamine; rate law Michaelis-Menten; recombinant; pH 7.4; Km(L-Glutamine) 0.000151 M, concentration(L-Glutamine) 3e-06 to 0.003 M